Thermodynamics of the reactions of arginine deiminase (EC 3.5.3.6), NIST TECRDB

L-arginine(aq) + H2O(l) = L-citrulline(aq) + ammonia(aq)
  Tewari Y.B.; Kishore N.K.; Margolis S.A.; Goldberg R.N.; Shibatani T.; J. Chem. Thermodyn. 25 293 (1993). Method: calorimetry. Buffer: phosphate.
  - ΔH -32.03 kJ/mol, T 298.15 K, pH 5.70
  - ΔH -31.90 kJ/mol, T 298.15 K, pH 5.87
  - ΔH -31.96 kJ/mol, T 298.15 K, pH 5.92
  - ΔH -32.23 kJ/mol, T 298.15 K, pH 6.15
  - ΔH -32.52 kJ/mol, T 298.15 K, pH 6.55
  - ΔH -33.56 kJ/mol, T 298.15 K, pH 7.21
  - ΔH -32.42 kJ/mol, T 304.65 K, pH 6.10
  - ΔH -32.92 kJ/mol, T 310.15 K, pH 6.13